EC 1.13.11.71: carotenoid-9',10'-cleaving dioxygenase (BRENDA) (part 1 of 2)
Reaction: all-trans-beta-carotene + O2 = all-trans-10'-apo-beta-carotenal + beta-ionone
Class: Oxidoreductases > Acting on single donors with incorporation of molecular oxygen (oxygenases) > With incorporation of two atoms of oxygen
Synonyms: BC-9',10'-oxygenase, Bcdo2, BCO2, beta,beta-carotene 9',10'-dioxygenase 2, beta,beta-carotene 9',10'-oxygenase, beta,beta-carotene-9',10'-dioxygenase, beta,beta-carotene-9',10'-dioxygenase 2, beta,beta-carotene-9,10-oxygenase 2, beta-carotene 9',10' oxygenase, beta-carotene 9',10'-oxygenase, beta-carotene-9',10'-oxygenase, beta-carotene-9,10'-oxygenase, CCD1, CCD4b, CCD7, LjCCD7, ScBCO2, xanthophyll cleavage enzyme
MetaCyc pathways: 5-deoxystrigol biosynthesis; carotenoid cleavage

Protein:
- Danio rerio, Homo sapiens, Mus musculus, Lotus japonicus, Saccharomyces cerevisiae, Saccharomyces cerevisiae ULI3, Gallus gallus [Lobo 2012, Amengual 2013, Liu 2013, Amengual 2011b, Wei 2015, Jlali 2014]
- B2RCV8; Homo sapiens [Dela Sena 2016]
- Bco2 (A3KN98); Rattus norvegicus [Raghuvanshi 2015]
- bco2 (C1L3B1); Ovis aries [Vage 2010]
- Bco2 (Q99NF1); Mus musculus, Mus musculus C57BL/6, Mus musculus C57/BL6 [Amengual 2011a, Kiefer 2001, Kim 2015, Guo 2017, Li 2014, Wu 2017]
- BCO2 (Q9BYV7); Homo sapiens [Kim 2011, Kiefer 2001, Lindqvist 2005, Gong 2016, Li 2014]
- CCD1 (U3M7F6), CCD4b (U3M7R9) (CCD1 (U3M7F6): cultivar Cabernet Sauvignon; CCD4b (U3M7R9): cultivar Cabernet Sauvignon); Vitis vinifera [Meng 2019]
- CCD7 (E3T3A3); Actinidia chinensis [Ledger 2010]
- CCD7 (Q7XJM2); Arabidopsis thaliana [Schwartz 2004, Auldridge 2006]
- E1C8E0; Gallus gallus [Dela Sena 2016]

Natural substrates and products:
- ScBCO2-catalyzed conversion of beta-carotene to beta-apo-10'-carotenal is followed by HPLC and LC-MS; Saccharomyces cerevisiae, Saccharomyces cerevisiae ULI3 [Wei 2015]
- inactivity of BCO2 with xanthophylls such as zeaxanthin; Homo sapiens [Li 2014]
- all-trans-beta-carotene + O2 -> all-trans-10'-apo-beta-carotenal + beta-ionone; Mus musculus, Mus musculus C57BL/6, Rattus norvegicus, Saccharomyces cerevisiae, Saccharomyces cerevisiae ULI3, Gallus gallus, Homo sapiens, Mus musculus C57/BL6 [Kim 2015, Raghuvanshi 2015, Wei 2015, Dela Sena 2016, Guo 2017, Gong 2016, Li 2014, Wu 2017]
- alpha-carotene + O2 -> beta-apo-10'-carotenal + alpha-apo-10'-carotenal; Saccharomyces cerevisiae, Saccharomyces cerevisiae ULI3 [Wei 2015]
- lutein + O2 -> ?; Saccharomyces cerevisiae, Saccharomyces cerevisiae ULI3, Mus musculus, Mus musculus C57/BL6 [Wei 2015, Li 2014]
- meso-zeaxanthin + O2 -> ?; Mus musculus, Mus musculus C57/BL6 [Li 2014]
- zeaxanthin + O2 -> 3-hydroxy-beta-apo-10'-carotenal + 3-hydroxy-beta-ionone; Mus musculus, Mus musculus C57/BL6 [Li 2014]

Substrates and products:
- enzyme ScBCO2 only exhibits cleavage activity towards carotenoid substrates containing two beta-ionone rings and its catalytic efficiency (kcat/Km) follows the descending order beta-carotene, alpha-carotene, lutein; Saccharomyces cerevisiae, Saccharomyces cerevisiae ULI3 [Wei 2015]
- human BCO2 isoform a (human BCO2a) fails to cleave zeaxanthin, retaining the yellow color; Homo sapiens [Li 2014]
- like BCO1, EC 1.13.11.63, purified recombinant chicken BCO2 catalyzes the oxidative cleavage of the provitamin A carotenoids beta-carotene, alpha-carotene, and beta-cryptoxanthin. Its catalytic activity with beta-carotene as substrate is at least 10fold lower than that of BCO1. Purified recombinant chicken BCO2 also catalyzes the oxidative cleavage of 9-cis-beta-carotene and the non-provitamin A carotenoids zeaxanthin and lutein, and is inactive with all-trans-lycopene and beta-apo-carotenoids. Apo-10'-carotenoids are detected as enzymatic products by HPLC, and the identities are confirmed by LC-MS. Small amounts of 3-hydroxy-beta-apo-8'-carotenal are also consistently detected in BCO2-beta-cryptoxanthin reaction mixtures. With the exception of this activity with beta-cryptoxanthin, BCO2 cleaves specifically at the 9'-10'-bond to produce apo-10'-carotenoids. BCO2 is regioselective (or even regiospecific) for the trans 9'-10'-end of 9-cis-beta-carotene due to the size of the substrate tunnel. Unlike murine BCO2, chicken BCO2 cannot perform a second cleavage on beta-apo-10'-carotenal to yield rosafluene dialdehyde, and it has no activity with all-trans-lycopene, while it cleaves cis-lycopene isomers. Chicken BCO2 also does not have activity with the other beta-apocarotenals in the series (beta-apo-8'-carotenal, beta-apo-12'-carotenal, and beta-apo-14'-carotenal). Importance of the 3-hydroxy-beta-ionone ring for BCO2 cleavage, preference of BCO2 for substrates that contain a 3-hydroxy-beta-ionone ring; Gallus gallus [Dela Sena 2016]
- no substrate: lycopene, lutein, zeaxanthin, violaxanthin, or neoxanthin; Arabidopsis thaliana [Schwartz 2004]
- 9-cis-beta-carotene + O2 -> 9-cis-beta-apo-10'-carotenal + beta-ionone; Gallus gallus [Dela Sena 2016]
- alpha-carotene + O2 -> beta-apo-10'-carotenal + alpha-apo-10'-carotenal; Gallus gallus [Dela Sena 2016]
- beta-carotene + O2 -> 10'-apo-beta-carotenal + beta-ionone; Arabidopsis thaliana [Schwartz 2004]
- beta-carotene + O2 -> 10'-apo-carotenal + beta-ionone; Homo sapiens, Mus musculus, Danio rerio [Kim 2011, Kiefer 2001, Lobo 2012]
- beta-carotene + O2 -> beta-cyclocitral + beta-ionone (the enzyme is able to break the 9,10 (9',10') and 7,8 (7',8') double-bonds of beta-carotene); Vitis vinifera [Meng 2019]
- beta-cryptoxanthin + O2 -> 3-hydroxy-beta-apo-10'-carotenal + beta-ionone; Gallus gallus [Dela Sena 2016]
- beta-cryptoxanthin + O2 -> 3-hydroxy-beta-apo-8'-carotenal + beta-cyclocitral; Gallus gallus [Dela Sena 2016]
- beta-cryptoxanthin + O2 -> beta-apo-10'-carotenal + 3-hydroxy-beta-ionone; Gallus gallus [Dela Sena 2016]
- beta-cryptoxanthin + O2 -> beta-apo-10'-carotenal + ? (main clevage product is beta-apo-10'-carotenal only small amounts of 3-OH-beta-apocarotenal are formed); Mus musculus [Amengual 2013]
- canthaxanthin + O2 -> ?; Homo sapiens [Lobo 2012]
- lutein + O2 -> 3-hydroxy-alpha-apo-10'-carotenal + 3-hydroxy-beta-ionone; Gallus gallus [Dela Sena 2016]
- lutein + O2 -> 3-hydroxy-beta-apo-10'-carotenal + 3-hydroxy-alpha-ionone; Gallus gallus [Dela Sena 2016]
- lycopene + O2 -> 6-methyl-5-hepten-2-one + ? (the enzyme also possesses oxidative cleavage activity at the 5,6 (5',6') positions of lycopene); Vitis vinifera [Meng 2019]
- lycopene + O2 -> ?; Mus musculus [Kiefer 2001]
- zeaxanthin + O2 -> 3-hydroxy-beta-apo-10'-carotenal + 3-hydroxy-beta-ionone; Gallus gallus [Dela Sena 2016]

Metals and ions:
- Ca2+ (activates by 26% at 5 mM); Saccharomyces cerevisiae [Wei 2015]
- Cu2+ (activates by 23% at 5 mM); Saccharomyces cerevisiae [Wei 2015]
- Mg2+ (activates by 14% at 5 mM); Saccharomyces cerevisiae [Wei 2015]
- Ni2+ (activates by 7% at 5 mM); Saccharomyces cerevisiae [Wei 2015]
- Zn2+ (activates by 17% at 5 mM); Saccharomyces cerevisiae [Wei 2015]

Activators (+):
- DTT (activates by 27% at 5 mM); Saccharomyces cerevisiae [Wei 2015]
- methanol (addition of methanol to in vitro assays has a stimulatory effect on activity at concentrations up to 25%); Arabidopsis thaliana [Schwartz 2004]
- Triton X-100 (activates by 7% at 1% w/v); Saccharomyces cerevisiae [Wei 2015]
- Tween 20 (activates by 3% at 1% w/v); Saccharomyces cerevisiae [Wei 2015]

Inhibitors (-):
- 4-oxo-N-(4-hydroxyphenyl)-all-trans-retinamide; Danio rerio [Lobo 2012]
- EDTA (inhibits by 10% at 5 mM); Saccharomyces cerevisiae [Wei 2015]
- Fe2+ (inhibits by 37% at 5 mM); Saccharomyces cerevisiae [Wei 2015]
- Mn2+ (inhibits by 13% at 5 mM); Saccharomyces cerevisiae [Wei 2015]
- SDS (99% inhibition at 1 %); Saccharomyces cerevisiae [Wei 2015]
- Urea (86% inhibition at 4 M); Saccharomyces cerevisiae [Wei 2015]

KM:
- 0.0152 mM for beta-carotene (pH 7.0, temperature not specified in the publication); Arabidopsis thaliana [Schwartz 2004]
- 0.037 mM for all-trans-beta-carotene (pH 8.0, 45°C); Saccharomyces cerevisiae [Wei 2015]
- 0.048 mM for alpha-carotene (pH 8.0, 45°C); Saccharomyces cerevisiae [Wei 2015]
- 0.067 mM for beta-carotene (pH 8.0, 37°C); Homo sapiens [Kim 2011]
- 0.105 mM for lutein (pH 8.0, 45°C); Saccharomyces cerevisiae [Wei 2015]

kcat:
- 0.0053 s-1 for beta-carotene (pH 8.0, 37°C); Homo sapiens [Kim 2011]
- 0.0167 s-1 for lutein (pH 8.0, 45°C); Saccharomyces cerevisiae [Wei 2015]
- 0.0392 s-1 for alpha-carotene (pH 8.0, 45°C); Saccharomyces cerevisiae [Wei 2015]
- 0.0475 s-1 for all-trans-beta-carotene (pH 8.0, 45°C); Saccharomyces cerevisiae [Wei 2015]

kcat/KM:
- 0.079 mM-1 s-1 for beta-carotene (pH 8.0, 37°C); Homo sapiens [Kim 2011]
- 0.159 mM-1 s-1 for lutein (pH 8.0, 45°C); Saccharomyces cerevisiae [Wei 2015]
- 0.817 mM-1 s-1 for alpha-carotene (pH 8.0, 45°C); Saccharomyces cerevisiae [Wei 2015]
- 1.284 mM-1 s-1 for all-trans-beta-carotene (pH 8.0, 45°C); Saccharomyces cerevisiae [Wei 2015]

Specific activity:
- 0.38 µmol/min/mg (purified native enzyme, pH 8.0, 45°C); Saccharomyces cerevisiae [Wei 2015]

Function:
- evolution (the enzyme BCO2 is a member of the polyene oxygenase gene family. The major difference between human BCO2a enzyme and mouse BCO2 is the presence of 4 aa residues, GKAA, in human BCO2, suggesting the loss of an alternate splice site in the human gene. GKAA represents an extension of human BCO2 exon 3 caused by use of an alternate donor splice site. There has been considerable genetic drift since primate BCO2 first acquired the GKAA insertion and lost its xanthophyll cleavage function); Homo sapiens [Li 2014]
- evolution (the enzyme BCO2 is a member of the polyene oxygenase gene family. The major difference between human BCO2a enzyme and mouse BCO2 is the presence of 4 aa residues, GKAA, in human BCO2, suggesting the loss of an alternate splice site in the human gene. There has been considerable genetic drift since primate BCO2 first acquired the GKAA insertion and lost its xanthophyll cleavage function); Mus musculus [Li 2014]
- malfunction (BCO2 knockout mice, unlike wild-type mice, accumulate zeaxanthin in their retinas); Mus musculus [Li 2014]
- malfunction (enzyme loss induces mitochondrial hyperactivation, mitochondrial stress and changes of the mitochondrial proteome, leading to mitochondrial energy insufficiency); Mus musculus [Wu 2017]
- malfunction (epigenetic loss of BCO2 expression is associated with prostate cancer progression, molecular mechanisms of BCO2 actions in prostate cancer, overview); Homo sapiens [Gong 2016]
- malfunction (knockdown of Bcdo2 by siRNA treatment in T47D cells enhances reactive oxygen species production upon carotenoid treatment. Bcdo2 siRNA-treated T47D cells show initiation of apoptosis evidenced by caspase 3 and PARP1 cleavage as established by immunoblot analyses); Homo sapiens [Lobo 2012]
- malfunction (systemic depletion of BCO2 causes increased food intake and impaired hepatic lipid metabolism in mice. Compared to wild-type, BCO2 knockout mice exhibit widespread disruptions in metabolism and metabolite homeostasis, an increase in fasting blood glucose, a decrease in circulating glucagon and leptin, an elevation of plasma interleukin 1 beta and tumor necrosis factor alpha, and impaired AMP activated protein kinase signaling. The global hypothalamic metabolomic results reveal that depletion of BCO2 results in striking metabolic changes, including suppression of long-chain fatty acids transport into mitochondria, inhibition of the metabolism of dipeptides and sulfur-containing amino acids, and stimulation of local oxidative stress and inflammation in the hypothalamus of BCO2 knockout mice. Complex interplay between the hormone signaling and impaired lipid and glucose metabolism seems to account for initiation of oxidative stress, inflammation and eventual metabolic disorders in BCO2 knockout mice. Phenotype, overview); Mus musculus [Guo 2017]
- malfunction (targeted knockdown of BCDO2 results in anemia at larval stages. Marker gene analysis and staining for hemoglobin revealed that erythropoiesis is not impaired but that erythrocytes undergo apoptosis in BCDO2- deficient larvae); Danio rerio [Lobo 2012]
- malfunction (using BCO2 knock out mice it is shown that BCO2 catalyzes beta-apocarotenoid production in vivo. Bco2-/- mice show a significant hepatic accumulation of beta-cryptoxanthin as compared to Bco1-/- and wild-type mice); Mus musculus [Amengual 2013]
- malfunction (using transgenic LjCCD7-silenced plants an overall characterization of its role in the regulation of plant architecture, reproductive development senescence, and root symbiosis is reported. The results also link CCD7 expression with the regulation of determinate nodulation, reproduction, and senescence in Lotus japonicus); Lotus japonicus [Liu 2013]
- metabolism (the enzyme is imortant in lycopene metabolism); Homo sapiens [Gong 2016]
- metabolism (the substrates that are inactive with BCO2 (all-trans-lycopene and beta-apocarotenals) are substrates for BCO1); Gallus gallus [Dela Sena 2016]
- physiological function (BCDO2 dictates apoptotic responses to carotenoids and synthetic retinoids in human cancer cells); Homo sapiens [Lobo 2012]
- physiological function (BCO2 catalyzes eccentric cleavage of both provitamin and non-provitamin A carotenoids which results in the formation of apo-carotenoids such as beta-apo-10' carotenal and beta-ionone); Rattus norvegicus [Raghuvanshi 2015]
- physiological function (The major xanthophyll cleavage enzyme beta,beta-carotene-9',10'-dioxygenase (BCO2) is inactive in human retinas, explaining the unique accumulation of lutein, zeaxanthin, and meso-zeaxanthin in primate macula. In contrast to the murine enzyme, human BCO2 is not an active zeaxanthin cleavage enzyme. The binding affinities between human BCO2 and lutein, zeaxanthin, and meso-zeaxanthin are 10 to 40fold weaker than those for mouse BCO2, implying that ineffective capture of carotenoids by human BCO2 prevents cleavage of xanthophyll carotenoids. Primates uniquely concentrate xanthophyll carotenoids at high levels in retinal tissue); Homo sapiens [Li 2014]
- physiological function (a nonsense mutation c.196C>T in the beta-carotene oxygenase 2 gene is found to strongly associate with the yellow fat phenotype in sheep. The existence of individuals lacking this mutation, but still demonstrating yellow fat, suggests that additional mutations may cause a similar phenotype in this population. Animals homozygous for the mutation are not reported to suffer from any negative health or development traits, pointing towards a minor role of BCO2 in vitamin A formation); Ovis aries [Vage 2010]
- physiological function (beta-carotene 9',10'-oxygenase (BCO2) catalyzes the oxidative cleavage of carotenoids at the 9'-10'-bond to yield an ionone and an apo-10'-carotenoid); Homo sapiens [Dela Sena 2016]
- physiological function (beta-carotene 9',10'-oxygenase (BCO2) catalyzes the oxidative cleavage of carotenoids at the 9'-10'-bond to yield an ionone and an apo-10'-carotenoid. Chicken BCO2 has broader substrate specificity than BCO1, consistent with its proposed function of preventing oxidative stress brought about by carotenoid accumulation in the mitochondria. It cleaves only full-length carotenoids with ionone rings, and the hydroxylated carotenoids are cleaved to a greater extent than their hydrocarbon counterparts under the conditions tested); Gallus gallus [Dela Sena 2016]
- physiological function (coexpression of the enzyme, CCD7, and all-trans-10'-apo-beta-carotenal 13,14-cleaving dioxygenase CCD8, EC 1.13.11.70, in Escherichia coli results in production of 13-apo-beta-carotenone. The sequential cleavages of beta-carotene by CCD7 and CCD8 are likely the initial steps in the synthesis of a carotenoid-derived signaling molecule that is necessary for the regulation lateral branching); Arabidopsis thaliana [Schwartz 2004]
- physiological function (in contrast to the human enzyme, mouse BCO2 is an active zeaxanthin cleavage enzyme. The binding affinities between human BCO2 and lutein, zeaxanthin, and meso-zeaxanthin are 10 to 40fold weaker than those for mouse BCO2, implying that ineffective capture of carotenoids by human BCO2 prevents cleavage of xanthophyll carotenoids); Mus musculus [Li 2014]
- physiological function (in enzyme-deficient mice, carotenoid homeostasis is abrogated, and carotenoids accumulate in several tissues. In hepatic mitochondria, accumulated carotenoids induce key markers of mitochondrial dysfunction, such as manganese superoxide dismutase, 9fold, and reduce rates of ADP-dependent respiration by 30%. This impairment is associated with an 8- to 9fold induction of phosphor-MAP kinase and phosphor-AKT, markers of cell signaling pathways related to oxidative stress and disease); Mus musculus [Amengual 2011a]
- physiological function (loss-of-function mutants exhibit a significant decrease in petiole length and are highly branched. The axillary buds, which are typically delayed in growth in wild-type plants, grow out to produce leaves and inflorescences. The mutant plant have smaller rosette diameters due to a decrease in the lengths of petioles and leaf blades compared with wild-type plants. The phenotypes contribute to the bushy appearance of the mutants. The double mutant, additionally lacking 10'-apo-beta-carotenal 13,14-cleaving dioxygenase activity, EC 1.13.11.70, is phenotypically indistinguishable from either single mutant, indicating an interaction consistent with both genes functioning in the same pathway. Both classes of plants show a slight increase in inflorescence number compared with wild type); Arabidopsis thaliana [Auldridge 2006]
- physiological function (mitochondrial beta-carotene-9',10'-oxygenase modulates prostate cancer growth via NF-kappaB inhibition in a lycopene-independent manner. Restoring bco2 expression in prostate cancer cells inhibits cell proliferation and colony formation, irrespective of lycopene exposure. Exogenous expression of either wild-type BCO2 or a mutant (enzymatically inactive) BCO2 in prostate cancer cells reduces NF-kappaB activity and decreases NF-kappaB nuclear translocation and DNA binding. BCO2 has functions that are independent of its enzymatic role in lycopene metabolism. BCO2 is a tumor suppressor in prostate cancer. BCO2-mediated inhibition of NF-kappaB signaling implies BCO2 status is important in prostate cancer progression); Homo sapiens [Gong 2016]
- physiological function (the enzyme catalyzes the asymmetric cleavage of carotenoids. Enzyme BCO2 exerts its role in hypothalamic nutrient metabolism and feeding behavior. BCO2 regulates hypothalamic mitochondrial function, nutrient metabolism, and local oxidative stress and inflammation); Mus musculus [Guo 2017]
- physiological function (the enzyme converts beta-carotene to beta-apo-10'-carotenal, which is a precursor of the plant hormone strigolactone); Saccharomyces cerevisiae [Wei 2015]
- physiological function (the enzyme is critical for proper hepatic mitochondrial function); Mus musculus [Wu 2017]

Expression:
- down-regulated (expression of the bco2 gene is dramatically decreased in prostate cancer tissue and in a range of prostate cancer cell lines as compared with nonneoplastic prostate tissue and normal prostatic epithelial cells, respectively. Inhibition of DNA methyltransferase activity restores bco2 expression in prostate cancer cell lines tested); Homo sapiens [Gong 2016]
- up-regulated (a marked up-regulation of Bcdo2 expression in inguinal white adipose tissue of Bcmo1-null mice is shown, both with control and beta-carotene diet); Mus musculus [Amengual 2011b]
- up-regulated (treatment with lycopene or its metabolite, apo-10-lycopenal, increases bco2 expression and reduces cell proliferation in androgen-sensitive cell lines, but lycopene neither alters bco2 expression nor cell growth in androgen-resistant cells); Homo sapiens [Gong 2016]

Localisation:
- subcellular expression and localization of BCO1 and BCO2 proteins in rat liver and intestine, overview; Rattus norvegicus [Raghuvanshi 2015]
- chloroplast (protein contains a probable chloroplast targeting sequence of 31 amino acids); Arabidopsis thaliana [Schwartz 2004]
- inner mitochondrial membrane; Mus musculus [Wu 2017]
- mitochondrial inner membrane; Mus musculus [Guo 2017]
- mitochondrion; Homo sapiens, Danio rerio, Rattus norvegicus, Gallus gallus [Lobo 2012, Raghuvanshi 2015, Dela Sena 2016, Gong 2016]

Source tissue:
- BCO2 mRNA is detected in cell types that are known to express BCO1. BCO2 is uniquely detected in cardiac and skeletal muscle cells, prostate and endometrial connective tissue, and endocrine pancreas; Homo sapiens [Lindqvist 2005]
- cellular expression and localization of BCO1 and BCO2 proteins in rat liver and intestine, immunohistochemic analysis, overview. BCO2 shows diffuse presence along epithelia with strong immunoreactivity in endothelial cells and in certain epithelial cells, possible intestinal retinoid storage cells; Rattus norvegicus [Raghuvanshi 2015]
- expression of the genes bco1 and bco2 overlaps in the human gastrointestinal tract, but gene bco2, additionally, is expressed in several tissues neither known to be sensitive to vitamin A deficiency nor to express gene bco1; Homo sapiens [Gong 2016]
- human retinal BCO2 is an inactive enzyme; Homo sapiens [Li 2014]
- retinoid levels in the developing liver and brain at mid-gestation, overview; Mus musculus [Kim 2015]
- adipose tissue; Mus musculus [Amengual 2011b, Kim 2015]
- adrenal gland; Homo sapiens [Lindqvist 2005]
- brain; Homo sapiens, Mus musculus [Kim 2011, Guo 2017]
- brain (embryonic, low Bco2 expression level); Mus musculus [Kim 2015]
- brain (low abundance of mRNA); Mus musculus [Kiefer 2001]
- cardiac muscle; Homo sapiens [Lindqvist 2005]
- DU-145 cell; Homo sapiens [Gong 2016]
- duodenum; Gallus gallus [Jlali 2014]
- embryo; Mus musculus [Kim 2015]
- embryo (bcdo2 is expressed in the developing zebrafish); Danio rerio [Lobo 2012]
- endometrial gland (endometrial connective tissue); Homo sapiens [Lindqvist 2005]
- epithelium; Homo sapiens [Gong 2016]
- eye; Mus musculus [Kim 2015]
- eye (ciliary body pigment epithelia); Homo sapiens [Lindqvist 2005]
- fruit; Vitis vinifera [Meng 2019]
- heart; Mus musculus [Kim 2015]
- heart (low abundance of mRNA); Mus musculus [Kiefer 2001]
- hypothalamus; Mus musculus [Guo 2017]
- intestine; Rattus norvegicus [Raghuvanshi 2015]
- kidney; Mus musculus [Kiefer 2001, Kim 2015]
- kidney (kidney tubule); Homo sapiens [Lindqvist 2005]
- Leydig cell; Homo sapiens [Lindqvist 2005]
- liver; Mus musculus, Gallus gallus [Kiefer 2001, Jlali 2014, Wu 2017]
- liver (BCO2 is highly expressed in hepatocytes and mucosal epithelium); Rattus norvegicus [Raghuvanshi 2015]
- liver (embryonic, low Bco2 expression level); Mus musculus [Kim 2015]
- liver (parenchymal cells); Homo sapiens [Lindqvist 2005]
- LNCaP cell; Homo sapiens [Gong 2016]
- LNCaP-C4-2 cell; Homo sapiens [Gong 2016]
- lung (low abundance of mRNA); Mus musculus [Kiefer 2001]
- McArdle-RH7777 cell; Rattus norvegicus [Raghuvanshi 2015]
- muscle (pectoralis major); Gallus gallus [Jlali 2014]
- pancreas; Mus musculus [Kim 2015]
- pancreas (endocrine and exocrine pancreas); Homo sapiens [Lindqvist 2005]
- PC-3 cell; Homo sapiens [Gong 2016]
- prostate (epithelium); Homo sapiens [Gong 2016]
- prostate cancer cell (expression of the bco2 gene is dramatically decreased in prostate cancer tissue and in a range of prostate cancer cell lines as compared with nonneoplastic prostate tissue and normal prostatic epithelial cells, respectively. DNA methyltransferase inhibition induces bco2 expression in prostate cancer cells); Homo sapiens [Gong 2016]
- prostate gland (prostate connective tissue); Homo sapiens [Lindqvist 2005]
- retina (macular pigment); Mus musculus [Li 2014]
- retinal pigment epithelium; Homo sapiens [Lindqvist 2005]
- root (predominant expression); Actinidia chinensis [Ledger 2010]
- Sertoli cell; Homo sapiens [Lindqvist 2005]
- skeletal muscle; Homo sapiens [Lindqvist 2005]
- small intestine; Mus musculus [Kiefer 2001]
- small intestine (mucosa of small intestine); Homo sapiens [Lindqvist 2005]
- spleen; Mus musculus [Kim 2015]
- spleen (low abundance of mRNA); Mus musculus [Kiefer 2001]
- stomach (mucosa of stomach); Homo sapiens [Lindqvist 2005]
- T-47D cell; Homo sapiens [Lobo 2012]
- testis; Mus musculus, Homo sapiens [Kiefer 2001, Lindqvist 2005]

Variants:
- GKAA represents an extension of human BCO2 exon 3 caused by use of an alternate donor splice site. Deletion of GKAA between P125 and M127 and replacement of A126 by T are expected to induce a substantial change in structure in this area, but no significant difference is found at their enzymatic cleavage domains, as all four key histidine residues are conserved. Simple deletion of GKAA cannot convert human BCO2 into an active carotenoid cleavage enzyme. Also replacing the N-terminal 197 amino acids of human BCO2a with the N-terminal 150 amino acids of mouse BCO2 or substitution of a wide range of amino acid residues of human BCO2 with the corresponding residues of mouse BCO2 cannot restore human BCO2's cleavage activity. Combined deletion of GKAA from human BCO2 with several key amino acid substitutions selected from the mouse BCO2 sequence still cannot rescue human BCO2's function; Homo sapiens [Li 2014]
- a polymorphism at the beta,beta-carotene 15,15'-monooxygenase 1 (BCMO1, EC 1.13.11.63) locus affects the response to dietary beta-carotene and the expression level of enzyme BCDO2, two fully linked BCMO1 SNPs are identified within the proximal promoter of the BCMO1 gene at -678 and -621 upstream from the ATG codon corresponding to the substitution of two adenines (A/A) by two guanines (G/G) and defined two haplotypes, AN57A and GN57G, which segregate within chicken lines; Gallus gallus [Jlali 2014]
- a truncated enzyme protein of 587 amino acids lacking the N-terminal targeting sequence is also able to catalyze the 910 cleavage of beta-carotene. Coexpression of the enzyme, CCD7, and all-trans-10'-apo-beta-carotenal 13,14-cleaving dioxygenase CCD8, EC 1.13.11.70, in Escherichia coli results in production of 13-apo-beta-carotenone. The sequential cleavages of beta-carotene by CCD7 and CCD8 are likely the initial steps in the synthesis of a carotenoid-derived signaling molecule that is necessary for the regulation lateral branching; Arabidopsis thaliana [Schwartz 2004]
- enzyme is able to complement a CCD7/max3 mutation in Arabidopsis thaliana; Actinidia chinensis [Ledger 2010]
- insertion of GKAA into mouse BCO2, in analogy to the inactive human enzyme, inactivates the mutant mouse enzyme, demonstrating that the GKAA insertion alone is sufficient to inactivate mouse BCO2; Mus musculus [Li 2014]

References:
[Vage 2010] Vage, D.I.; Boman, I.A. A nonsense mutation in the beta-carotene oxygenase 2 (BCO2) gene is tightly associated with accumulation of carotenoids in adipose tissue in sheep (Ovis aries) (2010), BMC Genet., 11, 10.
[Kim 2011] Kim, Y.; Yeom, S.; Oh, D. Production of beta-apo-10'-carotenal from beta-carotene by human beta-carotene-9',10'-oxygenase expressed in E. coli (2011), Biotechnol. Lett., 33, 1195-1200.
[Amengual 2011a] Amengual, J.; Lobo, G.; Golczak, M.; Li, H.; Klimova, T.; Hoppel, C.; Wyss, A.; Palczewski, K.; Von Lintig, J. A mitochondrial enzyme degrades Carotenoids and protects against oxidative stress (2011), FASEB J., 25, 948-959.
[Kiefer 2001] Kiefer, C.; Hessel, S.; Lampert, J.; Vogt, K.; Lederer, M.; Breithaupt, D.; Von Lintig, J. Identification and characterization of a mammalian enzyme catalyzing the asymmetric oxidative cleavage of provitamin A (2001), J. Biol. Chem., 276, 14110-14116.
[Schwartz 2004] Schwartz, S.H.; Qin, X.; Loewen, M.C. The biochemical characterization of two carotenoid cleavage enzymes from Arabidopsis indicates that a carotenoid-derived compound inhibits lateral branching (2004), J. Biol. Chem., 279, 46940-46945.
[Lindqvist 2005] Lindqvist, A.; He, Y.G.; Andersson, S. Cell type-specific expression of beta-carotene 9',10'-monooxygenase in human tissues (2005), J. Histochem. Cytochem., 53, 1403-1412.
[Ledger 2010] Ledger, S.E.; Janssen, B.J.; Karunairetnam, S.; Wang, T.; Snowden, K.C. Modified CAROTENOID CLEAVAGE DIOXYGENASE8 expression correlates with altered branching in kiwifruit (Actinidia chinensis) (2010), New Phytol., 188, 803-813.
[Auldridge 2006] Auldridge, M.E.; Block, A.; Vogel, J.T.; Dabney-Smith, C.; Mila, I.; Bouzayen, M.; Magallanes-Lundback, M.; DellaPenna, D.; McCarty, D.R.; Klee, H.J. Characterization of three members of the Arabidopsis carotenoid cleavage dioxygenase family demonstrates the divergent roles of this multifunctional enzyme family (2006), Plant J., 45, 982-993.
[Lobo 2012] Lobo, G.P.; Isken, A.; Hoff, S.; Babino, D.; von Lintig, J. BCDO2 acts as a carotenoid scavenger and gatekeeper for the mitochondrial apoptotic pathway (2012), Development, 139, 2966-2977.
[Amengual 2013] Amengual, J.; Widjaja-Adhi, M.A.; Rodriguez-Santiago, S.; Hessel, S.; Golczak, M.; Palczewski, K.; von Lintig, J. Two carotenoid-oxygenases contribute to mammalian pro-vitamin A metabolism (2013), J. Biol. Chem., 288, 34081-34096.
[Liu 2013] Liu, J.; Novero, M.; Charnikhova, T.; Ferrandino, A.; Schubert, A.; Ruyter-Spira, C.; Bonfante, P.; Lovisolo, C.; Bouwmeester, H.J.; Cardinale, F. Carotenoid cleavage dioxygenase 7 modulates plant growth, reproduction, senescence, and determinate nodulation in the model legume Lotus japonicus (2013), J. Exp. Bot., 64, 1967-1981.
[Amengual 2011b] Amengual, J.; Gouranton, E.; van Helden, Y.G.; Hessel, S.; Ribot, J.; Kramer, E.; Kiec-Wilk, B.; Razny, U.; Lietz, G.; Wyss, A.; Dembinska-Kiec, A.; Palou, A.; Keijer, J.; Landrier, J.F.; Bonet, M.L.; von Lintig, J. Beta-carotene reduces body adiposity of mice via BCMO1 (2011), PLoS ONE, 6, e20644.
[Kim 2015] Kim, Y.K.; Zuccaro, M.V.; Costabile, B.K.; Rodas, R.; Quadro, L. Tissue- and sex-specific effects of beta-carotene 15,15' oxygenase (BCO1) on retinoid and lipid metabolism in adult and developing mice (2015), Arch. Biochem. Biophys., 572, 11-18 .
[Raghuvanshi 2015] Raghuvanshi, S.; Reed, V.; Blaner, W.S.; Harrison, E.H. Cellular localization of ?-carotene 15,15 oxygenase-1 (BCO1) and beta-carotene 9,10 oxygenase-2 (BCO2) in rat liver and intestine (2015), Arch. Biochem. Biophys., 572, 19-27 .
[Wei 2015] Wei, T.; Jia, B.; Huang, S.; Yang, K.; Jia, C.; Mao, D. Purification and characterization of a novel beta-carotene-9',10'-oxygenase from Saccharomyces cerevisiae ULI3 (2015), Biotechnol. Lett., 37, 1993-1998 .
[Jlali 2014] Jlali, M.; Graulet, B.; Chauveau-Duriot, B.; Godet, E.; Praud, C.; Nunes, C.S.; Le Bihan-Duval, E.; Berri, C.; Duclos, M.J. Nutrigenetics of carotenoid metabolism in the chicken a polymorphism at the beta,beta-carotene 15,15'-mono-oxygenase 1 (BCMO1) locus affects the response to dietary beta-carotene (2014), Br. J. Nutr., 111, 2079-2088 .
[Dela Sena 2016] Dela Sena, C.; Sun, J.; Narayanasamy, S.; Riedl, K.M.; Yuan, Y.; Curley, R.W.; Schwartz, S.J.; Harrison, E.H. Substrate specificity of purified recombinant chicken beta-carotene 9',10'-oxygenase (BCO2) (2016), J. Biol. Chem., 291, 14609-14619 .
[Guo 2017] Guo, X.; Wu, L.; Lyu, Y.; Chowanadisai, W.; Clarke, S.L.; Lucas, E.A.; Smith, B.J.; He, H.; Wang, W.; Medeiros, D.M.; Lin, D. Ablation of beta,beta-carotene-9,10-oxygenase 2 remodels the hypothalamic metabolome leading to metabolic disorders in mice (2017), J. Nutr. Biochem., 46, 74-82 .
[Gong 2016] Gong, X.; Marisiddaiah, R.; Zaripheh, S.; Wiener, D.; Rubin, L.P. Mitochondrial beta-carotene 9',10' oxygenase modulates prostate cancer growth via NF-kappaB inhibition a lycopene-independent function (2016), Mol. Cancer Res., 14, 966-975 .
[Li 2014] Li, B.; Vachali, P.P.; Gorusupudi, A.; Shen, Z.; Sharifzadeh, H.; Besch, B.M.; Nelson, K.; Horvath, M.M.; Frederick, J.M.; Baehr, W.; Bernstein, P.S. Inactivity of human beta,beta-carotene-9',10'-dioxygenase (BCO2) underlies retinal accumulation of the human macular carotenoid pigment (2014), Proc. Natl. Acad. Sci. USA, 111, 10173-10178 .
[Meng 2019] Meng, N.; Yan, G.L.; Zhang, D.; Li, X.Y.; Duan, C.Q.; Pan, Q.H. Characterization of two Vitis vinifera carotenoid cleavage dioxygenases by heterologous expression in Saccharomyces cerevisiae (2019), Mol. Biol. Rep., 46, 6311-6323 .
[Wu 2017] Wu, L.; Guo, X.; Hartson, S.D.; Davis, M.A.; He, H.; Medeiros, D.M.; Wang, W.; Clarke, S.L.; Lucas, E.A.; Smith, B.J.; von Lintig, J.; Lin, D. Lack of beta, beta-carotene-9',10'-oxygenase 2 leads to hepatic mitochondrial dysfunction and cellular oxidative stress in mice (2017), Mol. Nutr. Food Res., 61, 10 .